MNXR138668: Mannosyl transferase LPS O antigen biosynthesis

Reaction: GDP + Undecaprenyl-diphosphate-galactose-rhamnose-mannose = GDP-alpha-D-mannose + Undecaprenyl-diphosphate-galactose-rhamnose
Not balanced or not checked.
Compounds:
- GDP (MNXM1103285; chebi:58189), C10H12N5O11P2, charge -3, SMILES NC1=NC2=C(N=CN2[C@@H]2O[C@H](COP(=O)([O-])OP(=O)([O-])[O-])[C@@H](O)[C@H]2O)C(=O)N1
- Undecaprenyl-diphosphate-galactose-rhamnose-mannose (MNXM723014; biggM:udcdpgalrmnman)
- GDP-alpha-D-mannose (MNXM1104188; chebi:57527), C16H23N5O16P2, charge -2, SMILES NC1=NC2=C(N=CN2[C@@H]2O[C@H](COP(=O)([O-])OP(=O)([O-])O[C@H]3O[C@H](CO)[C@@H](O)[C@H](O)[C@@H]3O)[C@@H](O)[C@H]2O)C(=O)N1
- Undecaprenyl-diphosphate-galactose-rhamnose (MNXM723013; biggM:udcdpgalrmn)

The same reaction in each source database:
- BiGG OMLT (Mannosyl transferase LPS O antigen biosynthesis): GDP C10H12N5O11P2 + H+ + Undecaprenyl-diphosphate-galactose-rhamnose-mannose = GDP-D-mannose + Undecaprenyl-diphosphate-galactose-rhamnose
